Organism: Rhizobium meliloti (strain 1021) (Ensifer meliloti) (Sinorhizobium meliloti)

Sub-pathway: choline from choline sulfate
Step 1 of 1: Choline-sulfatase, gene betC (R00949), UniProt O69787, EC 3.1.6.6
  choline sulfate + H2O = choline + sulfate + H(+) [RHEA:20820]
  Cofactors: Ca(2+)

Pathway: choline biosynthesis (amine and polyamine biosynthesis) in Rhizobium meliloti (strain 1021) (Ensifer meliloti) (Sinorhizobium meliloti).
